MNXR100121: Gamma-glutamyl hydrolase (5THF), extracellular

Reaction: (6S)-5,6,7,8-tetrahydrofolate + 4 L-glutamate = Pentaglutamyl folate (THF) + 4 H2O
Mass and charge balanced.
Compounds:
- (6S)-5,6,7,8-tetrahydrofolate (MNXM1103936; chebi:57453), C19H21N7O6, charge -2, SMILES NC1=NC2=C(N[C@@H](CNC3=CC=C(C(=O)N[C@@H](CCC(=O)[O-])C(=O)[O-])C=C3)CN2)C(=O)N1
- L-glutamate (MNXM741173; chebi:29985), C5H8NO4, charge -1, SMILES [NH3+][C@@H](CCC(=O)[O-])C(=O)[O-]
- Pentaglutamyl folate (THF) (MNXM3687; biggM:5thf), C39H45N11O18, charge -6, SMILES [NH-]C1=NC2=C(NC(CNC3=CC=C(C(=O)N(C(=O)CCC(N)C(=O)[O-])[C@@](C(=O)CCC(N)C(=O)[O-])(C(=O)OC(=O)CCC(N)C(=O)[O-])C(CC(=O)[O-])C(=O)CCC(N)C(=O)[O-])C=C3)CN2)C(O)=N1
- H2O (WATER; mnx:WATER), H2O, charge 0, SMILES [H]O[H]

The same reaction in each source database:
- BiGG GGH_5THFe (Gamma-glutamyl hydrolase (5THF), extracellular): 4 L-Glutamate + 5,6,7,8-Tetrahydrofolate = 4 H2O H2O + Pentaglutamyl folate (THF)
- BiGG GGH_5THFl (Gamma-glutamyl hydrolase (5THF), lysosomal): 4 L-Glutamate + 5,6,7,8-Tetrahydrofolate = Pentaglutamyl folate (THF) + 4 H2O H2O
- VMH GGH_5THFe: 4 Water + pentaglutamyl folate (THF) => 4 L-glutamate + 5,6,7,8-Tetrahydrofolate
- VMH GGH_5THFl: 4 Water + pentaglutamyl folate (THF) => 4 L-glutamate + 5,6,7,8-Tetrahydrofolate
